Endosulfan
Caenorhabditis elegans, Comparative Toxicogenomics Database, MeSH D004726

Endosulfan results in increased expression of mRNA:
- cyp-34A9, myo-3 (PMID 23081760)

Interactions in context:
- CEP-1 gene mutant form results in decreased susceptibility to Endosulfan (PMID 25666835)
- EGL-1 gene mutant form results in decreased susceptibility to Endosulfan (PMID 25666835)
- HUS-1 gene mutant form results in decreased susceptibility to Endosulfan (PMID 25666835)

Effects on cell and tissue processes:
- Endosulfan results in decreased determination of adult lifespan (PMID 25666835)
- Endosulfan results in decreased hatching, in Embryo, Nonmammalian (PMID 25666835)
- Endosulfan results in decreased multicellular organismal reproductive process (PMID 25666835)
- CEP-1 gene mutant form inhibits the reaction [Endosulfan results in increased positive regulation of apoptotic process], in Germ Cells (PMID 25666835)
- EGL-1 gene mutant form inhibits the reaction [Endosulfan results in increased positive regulation of apoptotic process], in Germ Cells (PMID 25666835)
- Endosulfan results in increased positive regulation of apoptotic process, in Germ Cells (PMID 25666835)
- HUS-1 gene mutant form inhibits the reaction [Endosulfan results in increased positive regulation of apoptotic process], in Germ Cells (PMID 25666835)
- Endosulfan results in increased regulation of cell cycle, in Germ Cells (PMID 25666835)
- Endosulfan affects regulation of mitochondrial membrane potential, in Mitochondria (PMID 25666835)
